A KEGG ortholog group

Functional classification
  KEGG Orthology (KO) > Not Included in Pathway or Brite > Unclassified: signaling and cellular processes > Cell growth

The ortholog described above: stage V sporulation protein AA
KEGG ortholog K06403
Symbol: spoVAA

Genes in model organisms
  Bacillus subtilis subsp. subtilis 168: spoVAA
